MNXR151176: chlorophyllase

Reaction: chlorophyllide a + phytol = Chlorophyll + H2O
Not balanced or not checked.
EC numbers: 3.1.1.14 (chlorophyllase)

The same reaction in each source database:
- SABIO-RK 12703: H2O + Chlorophyll = Phytol + Chlorophyllide
